# Avadomide
KEGG drug group DG02921

## Class
  Antineoplastic
  DG03350  Thalidomide derivative

## Members
  D11132  Avadomide (USAN/INN)
  D11133  Avadomide hydrochloride (USAN)
